Tricarboxylic acid cycle in Mannheimia succiniciproducens (strain KCTC 0769BP / MBEL55E)

Class: Carbohydrate metabolism

Sub-pathway: succinate from succinyl-CoA (ligase route)
Step 1 of 1: Succinate--CoA ligase [ADP-forming] subunit beta, gene sucC (MS1352), UniProt Q65SV1, EC 6.2.1.5
  succinyl-CoA + ADP + phosphate => succinate + ATP + CoA [RHEA:17661]
  succinyl-CoA + GDP + phosphate => GTP + succinate + CoA [RHEA:22120]
  Cofactors: Mg(2+)
  Evidence for the pathway: by sequence model
